# 2,4-dihydroxy-6-(N'-ethyl)amino-1,3,5-triazine ethylaminohydrolase
KEGG reaction R05573

## Equation
N-Ethylammelide + H2O <=> Cyanuric acid + Ethylamine

## Compounds
  H2O (C00001, H2O)
  Ethylamine (C00797, C2H7N)
  Cyanuric acid (C06554, C3H3N3O3)
  N-Ethylammelide (C06558, C5H8N4O2)

## Substrate-product pairs
  Ethylamine / N-Ethylammelide (RC01421)
  Cyanuric acid / N-Ethylammelide (RC01422)

## Pathways
  Atrazine degradation (map00791)
  Microbial metabolism in diverse environments (map01120)

## Enzymes
  (EC 3.5.4.-)
